Richards2016 - Genome-scale metabolic reconstruction of Methanococcus maripaludis (iMR539) (BioModels BIOMD0000001099): Sialic Acid Metabolism
Organism: Methanococcus maripaludis
3 reactions and 3 genes.

reaction | equation | compartment | EC | gene rule | PMID
rxn01485[c0]: D-Glucosamine 1-phosphate 1,6-phosphomutase | D-Glucosamine1-phosphate ⇌ D-Glucosamine phosphate | cytosol | 5.4.2.10, 5.4.2.2 | MMP1077 | -
rxn00292[c0]: UDP-N-acetyl-D-glucosamine 2-epimerase | H2O + UDP-N-acetylglucosamine → UDP + N-Acetyl-D-mannosamine | cytosol | 5.1.3.14 | MMP0705 or MMP0357 | -
rxn00297[c0]: UDP-N-acetyl-D-glucosamine 2-epimerase | UDP-N-acetylglucosamine ⇌ UDP-N-acetyl-D-mannosamine | cytosol | 5.1.3.14 | MMP0705 or MMP0357 | -